Pathway figure: Increased Death of Peripheral Blood Mononuclear Cells after TLR4 Inhibition in Sepsis Is Not via TNF/TNF Receptor-Mediated Apoptotic Pathway
Paper: Increased Death of Peripheral Blood Mononuclear Cells after TLR4 Inhibition in Sepsis Is Not via TNF/TNF Receptor-Mediated Apoptotic Pathway. Chien-Ming Chu, et al. Mediators Inflamm. 2021;2021:2255017. PMC8560265, F5
Automatic matches of the figure's words to Homo sapiens gene names (unchecked): TLR4, BCL2, BAX, TNF

Caption: Proposed schematic mechanism of modulation of cell death. TLR4 signaling may modulate cell apoptosis related to the Bcl2 to Bax ratio in patients with sepsis. TLR4 inhibition using anti-TLR4 antibody might lead to an increase in Bcl2 to Bax ratio, which decreases Cyto C release from mitochondria. Activities of caspase-3, caspase-8, and caspase-9 did not change. Enhanced stimulation of RAGE might elevate pyroptosis, which increased cell death totally (TLR = toll-like receptor; Bcl2 = B cell lymphoma 2; Bax = Bcl2-associated X; Cyto C = cytochrome C; RAGE = receptor for advanced glycation end products; LPS = lipopolysaccharide; HMGB1 = high-mobility group box 1; TNF = tumor necrosis factor; TNFR = TNF receptor; ROS = reactive oxygen species; NF-κB = nuclear factor kappa-light-chain-enhancer of activated B cells).
